NTRAS (Homo sapiens): relations recorded in Comparative Toxicogenomics Database

NTRAS is affected by aristolochic acid A [PMID 33212167].